paerucumarin biosynthesis protein PvcC (pvcC, PA2256)

Organism: Pseudomonas aeruginosa PAO1
Location: Cytoplasmic
General function: oxidation-reduction process, metabolic process
Specific function: acyl-CoA dehydrogenase activity, oxidoreductase activity, acting on the CH-CH group of donors